Organism: Mus musculus

Ligands in cell-cell communication lists:
1. Agt (Angiotensinogen): listed by NicheNet v1; predicted
2. Avp (Vasopressin-neurophysin 2-copeptin): listed by NicheNet v1; predicted
3. Cck (Cholecystokinin): listed by NicheNet v1; predicted
4. Edn1 (Endothelin-1): listed by NicheNet v1; predicted
5. Edn2 (Endothelin-2): listed by NicheNet v1; predicted
6. Edn3 (Endothelin-3): listed by NicheNet v1; predicted
7. F2 (Prothrombin): listed by NicheNet v1; predicted
8. Gast (Gastrin): listed by NicheNet v1; predicted
9. Gcg (Pro-glucagon): listed by NicheNet v1; predicted
10. Ghrl (Appetite-regulating hormone): listed by NicheNet v1; predicted
11. Gnrh1 (Progonadoliberin-1): listed by NicheNet v1; predicted
12. Grp (Gastrin-releasing peptide): listed by NicheNet v1; predicted
13. Hcrt (Hypocretin neuropeptide precursor): listed by NicheNet v1; predicted
14. Nmb (Neuromedin-B): listed by NicheNet v1; predicted
15. Npff (Pro-FMRFamide-related neuropeptide FF): listed by NicheNet v1; predicted
16. Nts (Neurotensin/neuromedin N): listed by NicheNet v1; predicted
17. Oxt (Oxytocin-neurophysin 1): listed by NicheNet v1; predicted
18. Pmch (Pro-MCH): listed by NicheNet v1; predicted
19. Prok1 (Prokineticin-1): listed by NicheNet v1; predicted
20. Qrfp (Orexigenic neuropeptide QRFP): listed by NicheNet v1; predicted
21. Saa1 (Serum amyloid A-1 protein): listed by NicheNet v1; predicted
22. Trh (Pro-thyrotropin-releasing hormone): listed by NicheNet v1; predicted
23. Uts2 (Urotensin-2): listed by NicheNet v1; predicted
24. Uts2b (Urotensin-2B): listed by NicheNet v1; predicted
25. Xcl1 (Lymphotactin): listed by NicheNet v1; predicted

Receptor: Gpr132
Protein name: Probable G protein-coupled receptor 132